# MFS;SLC;SLC16
Organism: Homo sapiens
Source: Surfaceome, subclasses

Members (7):
SLC16A1, SLC16A12, SLC16A4, SLC16A5, SLC16A6, SLC16A7, SLC16A8